# Q6PI17
Organism: Mus musculus

Receptors in cell-cell communication lists:
- Itga3 (Integrin alpha-3): listed by OmniPath ligrecextra; PMID 12887919, 16326706
- Itgb1 (Integrin beta-1): listed by OmniPath ligrecextra; PMID 16326706, 12887919